UDP-N-acetyl-alpha-D-glucosamine biosynthesis in Parvibaculum lavamentivorans (strain DS-1 / DSM 13023 / NCIMB 13966)

Class: Nucleotide-sugar biosynthesis

Sub-pathway: N-acetyl-alpha-D-glucosamine 1-phosphate from alpha-D-glucosamine 6-phosphate (route II)
Step 2 of 2: Bifunctional protein GlmU, gene glmU (Plav_3066), UniProt A7HXP0, EC 2.7.7.23, 2.3.1.157
  alpha-D-glucosamine 1-phosphate + acetyl-CoA = N-acetyl-alpha-D-glucosamine 1-phosphate + CoA + H(+) [RHEA:13725]
  N-acetyl-alpha-D-glucosamine 1-phosphate + UTP + H(+) = UDP-N-acetyl-alpha-D-glucosamine + diphosphate [RHEA:13509]
  Cofactors: Mg(2+)
  Location: Cytoplasm
  Function: Catalyzes the last two sequential reactions in the de novo biosynthetic pathway for UDP-N-acetylglucosamine (UDP-GlcNAc). The C-terminal domain catalyzes the transfer of acetyl group from acetyl coenzyme A to glucosamine-1-phosphate (GlcN-1-P) to produce N-acetylglucosamine-1-phosphate (GlcNAc-1-P), which is converted into UDP-GlcNAc by the transfer of uridine 5-monophosphate (from uridine 5-triphosphate), a reaction catalyzed by the N-terminal domain.
  Evidence for the pathway: by sequence model

Sub-pathway: UDP-N-acetyl-alpha-D-glucosamine from N-acetyl-alpha-D-glucosamine 1-phosphate
Step 1 of 1: Bifunctional protein GlmU, gene glmU (Plav_3066), UniProt A7HXP0, EC 2.7.7.23, 2.3.1.157
  alpha-D-glucosamine 1-phosphate + acetyl-CoA = N-acetyl-alpha-D-glucosamine 1-phosphate + CoA + H(+) [RHEA:13725]
  N-acetyl-alpha-D-glucosamine 1-phosphate + UTP + H(+) = UDP-N-acetyl-alpha-D-glucosamine + diphosphate [RHEA:13509]
  Cofactors: Mg(2+)
  Location: Cytoplasm
  Evidence for the pathway: by sequence model
